Cumyl-4CN-BINACA
KEGG compound C22722
Also called: 1-(4-Cyanobutyl)-N-(2-phenylpropan-2-yl)-1H-indazole-3-carboxamide; 4-Cyano Cumyl-BUTINACA; SGT-78

[Properties]
- Formula: C22H24N4O
- Exact mass: 360.1950
- Mol weight: 360.45

[Classification]
- Narcotics and psychotropics in Japan [br08308.html] > Narcotics by Cabinet Order Article 1 (163 substances)

[Cross-references]
- CAS: 1631074-54-8
- PubChem: 497620077
